Pathway: pectin degradation
Organism: Xanthomonas euvesicatoria pv. vesicatoria (strain 85-10) (Xanthomonas campestris pv. vesicatoria)

Class: Glycan metabolism

Sub-pathway: 2-dehydro-3-deoxy-D-gluconate from pectin
Step 4 of 5: 4-deoxy-L-threo-5-hexosulose-uronate ketol-isomerase, gene kduI (XCV0152), UniProt Q3BZD0, EC 5.3.1.17
  5-dehydro-4-deoxy-D-glucuronate = 3-deoxy-D-glycero-2,5-hexodiulosonate [RHEA:23896]
  Cofactors: Zn(2+)
  Evidence for the pathway: by sequence model
